# T-box(Pro) regulon

Organism: Clostridium bartlettii DSM 16795
Source: RegPrecise 3
Regulator type: RNA regulatory element
Size: 1 genes in 1 operons
Method: comparative genomics reconstruction; positions are relative to the first gene's start codon

Regulated operons:
Operon proS
  Element: CAAAAGCAACGATTA... at -278 (score 122.9)
  proS (CLOBAR_00190): Prolyl-tRNA synthetase (EC 6.1.1.15) ## Bacterial type

Biological process: Amino acid metabolism
Effector: Pro-tRNA
Regulator family: RF00230
Regulog: T-box(Pro) - Clostridiaceae
